geranylacetone
Bombyx mori, Comparative Toxicogenomics Database, MeSH C009884

Effects on cell and tissue processes:
- geranylacetone results in increased response to odorant, in Arthropod Antennae (PMID 10667991)
